Candidate Homo sapiens genes, from OCR of the figure and alias matching: IL1B, TNF, IL6, MAPK8, MAPK9, MAPK10, SOD1, SOD2, SOD3, BAX, MIR503, BCL2

Caption: Schematic illustration of the effects of miR-503/Apelin-12 on HG-induced HMEC-1 cells damage.
Paper: miR-503/Apelin-12 mediates high glucose-induced microvascular endothelial cells injury via JNK and p38MAPK signaling pathway. Kai Chen, et al. Regen Ther. 2020 Jun;14:111-118. PMC6970136, F6
Pathway figure: The effects of miR-503/Apelin-12 on HG-induced HMEC-1 cells damage
